# C-terminal [mycofactocin precursor peptide]-glycyl-3-amino-5-[(4-hydroxyphenyl)methyl]-4,4-dimethylpyrrolidin-2-one 3-amino-5-[(4-hydroxyphenyl)methyl]-4,4-dimethylpyrrolidin-2-one hydrolyase
KEGG reaction R12801

## Equation
C-Terminal [mycofactocin precursor peptide]-glycyl-3-amino-5-[(4-hydroxyphenyl)methyl]-4,4-dimethylpyrrolidin-2-one + H2O <=> C-Terminal [mycofactocin precursor peptide]-glycine + 3-Amino-5-[(4-hydroxyphenyl)methyl]-4,4-dimethylpyrrolidin-2-one

## Compounds
* H2O (C00001, H2O)
* 3-Amino-5-[(4-hydroxyphenyl)methyl]-4,4-dimethylpyrrolidin-2-one (C22330, C13H18N2O2)
* C-Terminal [mycofactocin precursor peptide]-glycyl-3-amino-5-[(4-hydroxyphenyl)methyl]-4,4-dimethylpyrrolidin-2-one (C22365, C15H20N3O3R)
* C-Terminal [mycofactocin precursor peptide]-glycine (C22407, C2H4NO2R)

## Enzymes
* [mycofactocin precursor peptide] peptidase (EC 3.4.14.14)

## Cross-references
* RHEA: 65507
